ACOX2 protein (gene ACOX2, UniProt A6QPZ7, BMDBP02123)

Organism: Bos taurus
Type: enzyme
General function: Lipid transport and metabolism

Associated metabolites:
FAD